One subsystem of OptFlux repository model iCyn731, a genome-scale metabolic model of an organism that the file does not name: 1 reaction and 1 gene.
The model file names no subsystems; reactions are grouped by the subsystem or pathway that their identifiers have in BiGG, VMH, KEGG or MetaCyc, so a group may be only a fragment of its pathway.

1. Estrone 3-sulfate sulfohydrolase, EC 3.1.6.1
   H2O + Estrone 3-sulfate => H+ + Sulfate + Estrone  (cytosol)
   Genes: Cyan7425_2475

Subsystem: Steroid hormone biosynthesis